Hypothetical model for the role of PRPF40B in BDNF-induced neuronal differentiation
Regulation of NTRK2 alternative splicing by PRPF40B controls neural differentiation and synaptic plasticity. María Duarte-Ruiz, et al. Cell Death Dis. 2026 Dec;17(1). PMC12827282, F8

A In cells with normal PRPF40B expression (SH-SY5Y WT), BDNF interacts with the TRKB-FL receptor, triggering a cascade of signaling events through the MAPK/ERK and PI3K/AKT pathways to activate key genes essential for proper neuronal differentiation, synaptogenesis, and plasticity. B In cells where PRPF40B expression is silenced (SH-SY5Y G2), TRKB-T1 receptor expression is upregulated during differentiation. BDNF binds to TRKB-T1 without activating the classical signaling cascades due to the absence of the kinase domain, thereby reducing BDNF availability for TRKB-FL and impairing differentiation and synaptic maturation

Text mining of the figure suggests these Homo sapiens genes: BDNF, PRPF40B, SHE, GRB2, EGR1, STAT3, CCND1, FOSB, MTOR, GAP43
